MNXR155054: reaction in the MetaNetX namespace

Reaction: 1000 Cav c (MNXM1092646) = 281 (6S)-5,6,7,8-tetrahydrofolate (MNXM1103936) + 274 FMN (MNXM1364147) + 159 FAD (MNXM1364149) + 405 MK-8 (MNXM1370053) + 739 pyridoxine (MNXM419) + 168 NADP(+) (MNXM5) + 163 CoA (MNXM727276) + 188 NAD(+) (MNXM8)
Not balanced or not checked.

The same reaction in each source database:
- BiGG CAV: Cav c = 0.163 Coenzyme A + 0.159 Flavin adenine dinucleotide oxidized + 0.274 FMN C17H19N4O9P + 0.405 Menaquinone 8 + 0.188 Nicotinamide adenine dinucleotide + 0.168 Nicotinamide adenine dinucleotide phosphate + 0.739 Pyridoxine + 0.281 5,6,7,8-Tetrahydrofolate
